Organism: Pseudomonas aeruginosa PAO1
Location: Cytoplasmic
General function: N-acetylglucosamine metabolic process
Specific function: hydrolase activity, acting on carbon-nitrogen (but not peptide) bonds, N-acetylglucosamine-6-phosphate deacetylase activity

Reactions:
N-acetyl-D-glucosamine 6-phosphate + H2O => D-glucosamine 6-phosphate + acetate

Gene Ontology:
Function: hydrolase activity, acting on carbon-nitrogen (but not peptide) bonds; N-acetylglucosamine-6-phosphate deacetylase activity
Process: N-acetylglucosamine metabolic process

Protein: probable N-acetylglucosamine-6-phosphate deacetylase (PA3758); also called nagA